L-isoleucine biosynthesis in Brachyspira hyodysenteriae (strain ATCC 49526 / WA1)

Class: Amino-acid biosynthesis

Sub-pathway: L-isoleucine from 2-oxobutanoate
Step 2 of 4: Ketol-acid reductoisomerase (NADP(+)), gene ilvC (BHWA1_01045), UniProt C0R090, EC 1.1.1.86
  (2R)-2,3-dihydroxy-3-methylbutanoate + NADP(+) = (2S)-2-acetolactate + NADPH + H(+) [RHEA:22068]
  (2R,3R)-2,3-dihydroxy-3-methylpentanoate + NADP(+) = (S)-2-ethyl-2-hydroxy-3-oxobutanoate + NADPH + H(+) [RHEA:13493]
  Cofactors: Mg(2+)
  Evidence for the pathway: by sequence model
